Inhibitors of nucleotide synthesis
Targeting cancer metabolism in the era of precision oncology. Zachary E. Stine, et al. Nat Rev Drug Discov. 2022;21(2):141-162. PMC8641543, F5

a | One-carbon (1C) metabolism. Nucleotide synthesis uses ribose 5-P produced by the pentose phosphate pathway (PPP) and aspartate produced from oxaloacetate, as well as glycine and tetrahydrofolate methyl donors — methylene-THF (5,10-CH-THF) and formyl-THF (10-CHO-THF) — arising from 1C metabolism linked to the conversion of serine to glycine. 1C metabolism occurs in both the cytoplasm and mitochondria. b | Purine synthesis is a multistep, multienzyme pathway that uses ribose 5-P, glutamine (Gln), glycine (Gly), aspartate (Asp) and 10-CHO-THF to make inosine monophosphate (IMP). IMP is converted to ADP and GDP, which can then be converted to dADP and dGDP. c | Pyrimidine synthesis is a multistep process that uses phosphoribosyl pyrophosphate (PRPP) as a scaffold to produce UDP from glutamine, carbonate and aspartate. Ribonucleotide reductase (RNR) converts UDP to dUDP and CDP to dCDP. Thymidylate synthase (TYMS), which can be inhibited by the clinical agents pemetrexed or 5-fluorouracil (5-FU), converts dUMP to dTMP. CoQH2, reduced Coenzyme Q; DHF, dihydrofolate; DHODH, dihydroorotate dehydrogenase; ETC, electron transport chain; GCS, glycine cleavage system; HCO3, bicarbonate; IMPDH, inosine monophosphate dehydrogenase; MTHFD1, methylenetetrahydrofolate dehydrogenase 1; MTHFD1L, methylenetetrahydrofolate dehydrogenase 1-like; MTHFD2, methylenetetrahydrofolate dehydrogenase 2; MTX, methotrexate; PHGDH, phosphoglycerate dehydrogenase; PPAT, phosphoribosyl pyrophosphate amidotransferase; RNR, ribonucleotide reductase; SHMT1, serine hydroxymethyl transferase 1.

Text mining of the figure suggests these Homo sapiens genes: PPAT, PHGDH, DHODH, MTHFD1, SHMT1, SLC6A9, SFXN1, SHMT2, MTHFD2, MTHFD1L, SLC25A38, TYMS
Text mining of the figure suggests these Mus musculus genes: Ppat, Phgdh, Dhodh, Mthfd1, thf, Shmt1, Slc6a9, Sfxn1, Shmt2, Mthfd2, Mthfd1l, Slc25a38, Tyms
